Pathway figure: Therapeutic Targeting of Repurposed Anticancer Drugs in Alzheimer’s Disease: Using the Multiomics Approach
Paper: Therapeutic Targeting of Repurposed Anticancer Drugs in Alzheimer’s Disease: Using the Multiomics Approach. Dia Advani, et al. ACS Omega. 2021 Jun 1;6(21):13870-13887. PMC8173619, F1

Caption: Flow chart of drug repurposing by omics data mining: We retrieved information on AD risk genes from GWAS, transcriptomics, and metabolomics approaches. We found 2914 AD risk genes from which 58 genes were extracted from GWAS, 229 genes were extracted from GEO transcriptomics data, and 2627 genes were related to 128 metabolites from the HMDB database. After functional enrichment analysis, we filtered out 49 AD-associated targets. The PPI network analysis resulted in 641 PPI interactions. We performed drug target mapping to find candidate drugs from DrugBank and TTD databases. Out of 641, 25 PPI interactions were found to be associated with 36 approved anticancer drugs. We excluded the information related to investigational and experimental drugs. We analyzed gene–gene and gene–drug interactions and selected the top 10 PPI interactions that correspond to 30 anticancer compounds. These 30 drugs were then analyzed by the CoDReS web tool that proposes 10 candidate drugs for AD. These drugs were then compared with the available Alzheimer’s therapeutics for structural and functional similarities, where six drugs have shown to be hierarchically clustered. ADMET analysis, pathway analysis, and functional similarity with miRNAs resulted in potential repurposing anticancer drugs against AD.
